Organism: Homo sapiens

Subunits:
Linker for activation of T-cells family member 1 (LAT, UniProt O43561). Required for TCR (T-cell antigen receptor)- and pre-TCR- mediated signaling, both in mature T-cells and during their development. Involved in FCGR3 (low affinity immunoglobulin gamma Fc region receptor III)-mediated signaling in natural killer cells and FCER1 (high affinity immunoglobulin epsilon receptor)-mediated signaling in mast cells. Couples activation of these receptors and their associated kinases with distal intracellular events such as mobilization of intracellular calcium stores, PKC activation, MAPK activation or cytoskeletal reorganization through the recruitment of PLCG1, GRB2, GRAP2, and other signaling molecules
1-phosphatidylinositol 4,5-bisphosphate phosphodiesterase gamma-2 (PLCG2, UniProt P16885), EC 3.1.4.11. The production of the second messenger molecules diacylglycerol (DAG) and inositol 1,4,5-trisphosphate (IP3) is mediated by activated phosphatidylinositol-specific phospholipase C enzymes. It is a crucial enzyme in transmembrane signaling.

Enzyme or complex: PLC-gamma-2-LAT complex